OptFlux repository model iCyh755: NAD de novo biosynthesis IV (anaerobic)
Organism: an organism that the file does not name
1 reaction and 1 gene.
The model file names no subsystems; reactions are grouped by the subsystem or pathway that their identifiers have in BiGG, VMH, KEGG or MetaCyc, so a group may be only a fragment of its pathway.

reaction | equation | compartment | EC | gene rule | PMID
rxn08168: L-aspartate oxidase | L-Aspartate + Fumarate → H+ + Succinate + Iminoaspartate | cytosol | 1.4.3.16 | Cyan8802_0723 | -